O1a-O2a:*-C1a:C1y-C1y
KEGG reaction class RC00466 (atom-type changes at the reaction centre, the different atoms and the matched atoms)

Substrate-product pairs
* myo-Inositol / L-Bornesitol
* 8-Demethyl-8-(2,3-di-O-methyl-alpha-L-rhamnosyl)tetracenomycin C / 8-Demethyl-8-(2,3,4-tri-O-methyl-alpha-L-rhamnosyl)tetracenomycin C
* L-Olivosyl-oleandolide / L-Oleandrosyl-oleandolide
* Macrocin / Tylosin
* Macrocin / Demethylmacrocin
* myo-Inositol / D-Bornesitol
* Glucuronoxylan D-glucuronate / Glucuronoxylan 4-O-methyl-D-glucuronate
* Demethyldecarbamoylnovobiocin / Decarbamoylnovobiocin
* 8-Demethyl-8-(2-O-methyl-alpha-L-rhamnosyl)tetracenomycin C / 8-Demethyl-8-(2,3-di-O-methyl-alpha-L-rhamnosyl)tetracenomycin C
* 4'-O-Demethylrebeccamycin / Rebeccamycin
* 4-Demethylpremithramycinone / Premithramycinone
* Avermectin B1a aglycone / Avermectin A1a aglycone
* m7G(5')pppR-mRNA / m7G(5')pppRm-mRNA
* Mycinamicin III / Mycinamicin VI
* 8-Demethyl-8-alpha-L-rhamnosyltetracenomycin C / 8-Demethyl-8-(2-O-methyl-alpha-L-rhamnosyl)tetracenomycin C
* m7G(5')pppRm-mRNA / 5'-(N7-Methyl 5'-triphosphoguanosine)-(2'-O-methyl-purine-ribonucleotide)-(2'-O-methyl-ribonucleotide)-[mRNA]
* dTDP-4-oxo-2,6-dideoxy-L-mannose / dTDP-3-O-methyl-4-oxo-2,6-dideoxy-L-mannose
* Avermectin B1b aglycone / Avermectin A1b aglycone
* Mycinamicin III / Mycinamicin IV
* Avermectin B2a aglycone / Avermectin A2a aglycone
* Avermectin B2b aglycone / Avermectin A2b aglycone
* tRNA guanine / tRNA containing 2'-O-methylguanosine
* Novclobiocin 105 / Novclobiocin 104
* Staurosporine / 3'-Demethylstaurosporine
* dTDP-L-rhamnose / dTDP-3-O-methyl-beta-L-rhamnose
* myo-Inositol / 4-O-Methyl-myo-inositol

Reactions
* S-Adenosyl-L-methionine + myo-Inositol <=> S-Adenosyl-L-homocysteine + L-Bornesitol (R01189)
* S-Adenosyl-L-methionine + 8-Demethyl-8-(2,3-di-O-methyl-alpha-L-rhamnosyl)tetracenomycin C <=> S-Adenosyl-L-homocysteine + 8-Demethyl-8-(2,3,4-tri-O-methyl-alpha-L-rhamnosyl)tetracenomycin C (R10958)
* L-Olivosyl-oleandolide + S-Adenosyl-L-methionine <=> L-Oleandrosyl-oleandolide + S-Adenosyl-L-homocysteine (R06456)
* S-Adenosyl-L-methionine + Macrocin <=> S-Adenosyl-L-homocysteine + Tylosin (R02858)
* S-Adenosyl-L-methionine + Demethylmacrocin <=> S-Adenosyl-L-homocysteine + Macrocin (R02859)
* S-Adenosyl-L-methionine + myo-Inositol <=> S-Adenosyl-L-homocysteine + D-Bornesitol (R01188)
* S-Adenosyl-L-methionine + Glucuronoxylan D-glucuronate <=> S-Adenosyl-L-homocysteine + Glucuronoxylan 4-O-methyl-D-glucuronate (R04332)
* Demethyldecarbamoylnovobiocin + S-Adenosyl-L-methionine <=> Decarbamoylnovobiocin + S-Adenosyl-L-homocysteine (R06771)
* S-Adenosyl-L-methionine + 8-Demethyl-8-(2-O-methyl-alpha-L-rhamnosyl)tetracenomycin C <=> S-Adenosyl-L-homocysteine + 8-Demethyl-8-(2,3-di-O-methyl-alpha-L-rhamnosyl)tetracenomycin C (R10957)
* 4'-O-Demethylrebeccamycin + S-Adenosyl-L-methionine <=> Rebeccamycin + S-Adenosyl-L-homocysteine (R09569)
* 4-Demethylpremithramycinone + S-Adenosyl-L-methionine <=> Premithramycinone + S-Adenosyl-L-homocysteine (R06715)
* Avermectin B1a aglycone + S-Adenosyl-L-methionine <=> Avermectin A1a aglycone + S-Adenosyl-L-homocysteine (R06477)
* S-Adenosyl-L-methionine + m7G(5')pppR-mRNA <=> S-Adenosyl-L-homocysteine + m7G(5')pppRm-mRNA (R03922)
* Mycinamicin VI + S-Adenosyl-L-methionine <=> Mycinamicin III + S-Adenosyl-L-homocysteine (R09822)
* S-Adenosyl-L-methionine + 8-Demethyl-8-alpha-L-rhamnosyltetracenomycin C <=> S-Adenosyl-L-homocysteine + 8-Demethyl-8-(2-O-methyl-alpha-L-rhamnosyl)tetracenomycin C (R10956)
* S-Adenosyl-L-methionine + m7G(5')pppRm-mRNA <=> S-Adenosyl-L-homocysteine + 5'-(N7-Methyl 5'-triphosphoguanosine)-(2'-O-methyl-purine-ribonucleotide)-(2'-O-methyl-ribonucleotide)-[mRNA] (R10812)
* S-Adenosyl-L-methionine + dTDP-4-oxo-2,6-dideoxy-L-mannose <=> S-Adenosyl-L-homocysteine + dTDP-3-O-methyl-4-oxo-2,6-dideoxy-L-mannose (R11041)
* Avermectin B1b aglycone + S-Adenosyl-L-methionine <=> Avermectin A1b aglycone + S-Adenosyl-L-homocysteine (R06479)
* Mycinamicin III + S-Adenosyl-L-methionine <=> Mycinamicin IV + S-Adenosyl-L-homocysteine (R09823)
* Avermectin B2a aglycone + S-Adenosyl-L-methionine <=> Avermectin A2a aglycone + S-Adenosyl-L-homocysteine (R06476)
* Avermectin B2b aglycone + S-Adenosyl-L-methionine <=> Avermectin A2b aglycone + S-Adenosyl-L-homocysteine (R06478)
* S-Adenosyl-L-methionine + tRNA guanine <=> S-Adenosyl-L-homocysteine + tRNA containing 2'-O-methylguanosine (R02917)
* Novclobiocin 105 + S-Adenosyl-L-methionine <=> Novclobiocin 104 + S-Adenosyl-L-homocysteine (R06774)
* S-Adenosyl-L-methionine + 3'-Demethylstaurosporine <=> S-Adenosyl-L-homocysteine + Staurosporine (R05757)
* S-Adenosyl-L-methionine + dTDP-L-rhamnose <=> S-Adenosyl-L-homocysteine + dTDP-3-O-methyl-beta-L-rhamnose (R11469)
* S-Adenosyl-L-methionine + myo-Inositol <=> S-Adenosyl-L-homocysteine + 4-O-Methyl-myo-inositol (R01190)

Pathways
* Novobiocin biosynthesis (rn00401)
* Staurosporine biosynthesis (rn00404)
* Biosynthesis of 12-, 14- and 16-membered macrolides (rn00522)
* Polyketide sugar unit biosynthesis (rn00523)
* Inositol phosphate metabolism (rn00562)
* Biosynthesis of type II polyketide products (rn01057)
* Metabolic pathways (rn01100)
* Biosynthesis of secondary metabolites (rn01110)
* Biosynthesis of nucleotide sugars (rn01250)

Orthologs
* demethyldecarbamoylnovobiocin O-methyltransferase [EC:2.1.1.285] (K12712)
* L-olivosyl-oleandolide 3-O-methyltransferase [EC:2.1.1.239] (K13320)
* avermectin B 5-O-methyltransferase [EC:2.1.1.-] (K14374)
* cap1 methyltransferase [EC:2.1.1.57] (K14589)
* cap2 methyltransferase [EC:2.1.1.296] (K14590)
* O-methyltransferase [EC:2.1.1.-] (K15959)
* demethylmacrocin O-methyltransferase [EC:2.1.1.102] (K15995)
* macrocin O-methyltransferase [EC:2.1.1.101] (K15996)
* cap2 methyltransferase [EC:2.1.1.296] (K18776)
* 8-demethyl-8-alpha-L-rhamnosyltetracenomycin-C 2'-O-methyltransferase [EC:2.1.1.305] (K19567)
* 8-demethyl-8-(2-methoxy-alpha-L-rhamnosyl)tetracenomycin-C 3'-O-methyltransferase [EC:2.1.1.306] (K19568)
* 8-demethyl-8-(2,3-dimethoxy-alpha-L-rhamnosyl)tetracenomycin-C 4'-O-methyltransferase [EC:2.1.1.307] (K19569)
* 3-O-methyltransferase [EC:2.1.1.-] (K19856)
* demethylrebeccamycin-D-glucose O-methyltransferase [EC:2.1.1.164] (K19889)
* O-methyltransferase StaMB [EC:2.1.1.139] (K20082)
* dTDP-rhamnose C3-O-methyltransferase [EC:2.1.1.-] (K21325)
* mycinamicin III 3''-O-methyltransferase [EC:2.1.1.237] (K21539)
* mycinamicin VI 2''-O-methyltransferase [EC:2.1.1.238] (K21540)
